Atropaldehyde (cpd16400) in ModelSEED biochemistry

formula C9H8O, charge 0, mass 132.0; SMILES C=C(C=O)c1ccccc1; InChIKey ZFBRJUBOJXNIQM-UHFFFAOYSA-N

Synonyms: 2-Phenylpropenal

KEGG C16592

Formed in:
- H+ + 3-Carbamoyl-2-phenylpropionaldehyde => CO2 + NH3 + Atropaldehyde (rxn12036)
Consumed in:
- Atropaldehyde => 3-Carbamoyl-2-phenylpropionaldehyde (rxn11836)